Engase (MGI:MGI:2443788)
GO-CAM causal activity model. Organism: Mus musculus.

Annotated activities:
- Engase acts causally upstream of or within protein deglycosylation [PMID 25605922]